Pathway: coenzyme M biosynthesis
Organism: Methanothrix thermoacetophila (strain DSM 6194 / JCM 14653 / NBRC 101360 / PT) (Methanosaeta thermophila)

Class: Cofactor biosynthesis

Member: Cysteate synthase, gene Mthe_0680, UniProt A0B6Z6, EC 2.5.1.76
  O-phospho-L-serine + sulfite + H(+) = L-cysteate + phosphate [RHEA:26486]
  Cofactors: pyridoxal 5'-phosphate
  Function: Specifically catalyzes the beta-elimination of phosphate from L-phosphoserine and the beta-addition of sulfite to the dehydroalanine intermediate to produce L-cysteate.
  Evidence for the pathway: by sequence model
